hsa-miR-301a-5p
Homo sapiens, miRTarBase

Content: experimentally tested microRNA to target interactions; genes are those of the organism named

Repressed targets with strong evidence (3):
- NDRG2 (NDRG family member 2): Luciferase reporter assay; PMID 27327120
- PTEN (phosphatase and tensin homolog): Luciferase reporter assay, qRT-PCR, Western blot; PMID 27855389
- BTG1 (BTG anti-proliferation factor 1): Luciferase reporter assay, qRT-PCR; PMID 28193514

Weak evidence from HITS-CLIP, PMID 19536157 (7):
- ERBB3 (erb-b2 receptor tyrosine kinase 3)
- PDIA3 (protein disulfide isomerase family A member 3)
- PSG4 (pregnancy specific beta-1-glycoprotein 4)
- SYTL4 (synaptotagmin like 4)
- TMEM151B (transmembrane protein 151B)
- ULK2 (unc-51 like autophagy activating kinase 2)
- VMA12 (vacuolar ATPase assembly factor VMA12)

Weak evidence from HITS-CLIP, PMID 23313552 (6):
- CDK1 (cyclin dependent kinase 1)
- IRS2 (insulin receptor substrate 2)
- RREB1 (ras responsive element binding protein 1)
- SKIL (SKI like proto-oncogene)
- ZNF185 (zinc finger protein 185 with LIM domain)
- ZNF544 (zinc finger protein 544)

Weak evidence from HITS-CLIP, PMID 23824327 (23):
ADPRH, BAZ2A, BCAT1, C1orf87, DEPTOR, HIP1, IFI44L, ITPKC, KLHL9, LILRB2, NHERF2, P2RX7, PIGS, PRSS23, RAB8A, SAMD4A, SH3TC2, SLFN5, SPATS2, TLX1, TSPAN6, VAT1, ZNF175

Weak evidence from HITS-CLIP, PMID 24906430 (2):
- ERBB2 (erb-b2 receptor tyrosine kinase 2)
- CD300E (CD300e molecule)

Weak evidence from PAR-CLIP, PMID 20371350 (5):
- ZNF415 (zinc finger protein 415)
- ZNF286A (zinc finger protein 286A)
- ZFP1 (ZFP1 zinc finger protein)
- PAGR1 (PAXIP1 associated glutamate rich protein 1)
- ZNF708 (zinc finger protein 708)

Weak evidence from PAR-CLIP, PMID 21572407 (4):
- MXD1 (MAX dimerization protein 1)
- ZNF264 (zinc finger protein 264)
- APIP (APAF1 interacting protein)
- PRKAB2 (protein kinase AMP-activated non-catalytic subunit beta 2)

Weak evidence from PAR-CLIP, PMID 22012620 (2):
ZNF675, SOD2

Weak evidence from PAR-CLIP, PMID 22100165 (3):
SIX1, HLA-DOA, ARL10

Weak evidence from PAR-CLIP, PMID 23446348 (7):
A1CF, ACTN4, DDX3X, FOXN2, GADL1, ZFP69B, ZNF616

Weak evidence from PAR-CLIP, PMID 23592263 (2):
- ATG13 (autophagy related 13)
- CDK6 (cyclin dependent kinase 6)

Weak evidence from PAR-CLIP, PMID 26701625 (2):
MAFG, SPECC1L

Weak evidence from PAR-CLIP, PMID 27292025 (2):
- OCLN (occludin)
- CEP57 (centrosomal protein 57)
